Pathway figure: PiRNA pathway in Drosophila ovarian germ and somatic cells
Paper: The piRNA pathway in Drosophila ovarian germ and somatic cells. Kaoru SATO, et al. Proc Jpn Acad Ser B Phys Biol Sci. 2020 Jan 10;96(1):32-42. PMC6974405, Figure 2
Possible Drosophila melanogaster genes, matched automatically to the figure's text: de, aub, SoYb, vret, piwi, AGO3, armi, zuc, Gasz, daed

Caption: piRNA biogenesis pathways in the Drosophila ovarian soma (left panel) and germ cell (right panel). In the soma, Yb assembles Piwi/Armi/SoYb/Vret in a Yb body. Piwi and Armi then translocate onto mitochondria, where Zuc/Gasz/Daed process the Piwi-bound piRNA production. In the germ cell, the ping-pong cycle operates in nuage. Upon slicing by Aub, piRNA precursors bound to AGO3 are unwound by Vasa and then trimmed by Nuclease. Phased piRNA production is induced by the ping-pong cycle.
